Organism: Homo sapiens
Source: HGNC, mainclass

Members (4):
1. CAVIN1, CAVIN2, CAVIN3, CAVIN4

Category: Cavins